MIR6754 (Homo sapiens): relations recorded in Comparative Toxicogenomics Database

MIR6754 is affected by decabromodiphenyl ether [PMID 34166751].